Lutetium Lu 177 vipivotide tetraxetan (USAN)
KEGG drug D12335
Also called: Pluvicto (TN)

[Properties]
* Formula: C49H65N9O16. Lu. 3H
* Exact mass: 1215.4222
* Mol weight: 1214.08

[Efficacy]
* Antineoplastic, Radioactive agent

[Diseases]
* Prostate cancer (PSMA positive)

[Targets]
* FOLH1 (PSMA)

[Pathways of the targets]
* Folate transport and metabolism (hsa04981)
* Prostate cancer (hsa05215)

[Classification]
* Anatomical Therapeutic Chemical (ATC) classification > V VARIOUS > V10 THERAPEUTIC RADIOPHARMACEUTICALS > V10X OTHER THERAPEUTIC RADIOPHARMACEUTICALS > V10XX Various therapeutic radiopharmaceuticals > V10XX05 Lutetium (177Lu) vipivotide tetraxetan
* Therapeutic category of drugs in Japan > 4  Agents affecting cellular function > 42  Antineoplastics > 429  Miscellaneous > 4291  Other Antitumors
* Target-based classification of drugs > Peptidases and inhibitors > Metallo peptidases > Family M28 > FOLH1 (PSMA)
* New drug approvals in the USA [br08319.html] > New molecular entities and new therapeutic biological products
* New drug approvals in Europe [br08329.html] > European public assessment reports (EPAR) authorised medicine
* New drug approvals in Japan [br08318.html] > Drugs with new active ingredients
* New drug approvals in the USA, Europe and Japan [br08328.html] > Approval dates by FDA, EMA and PMDA
* Pharmacogenomic biomarkers [br08341.html] > Somatic variations in targeted cancer therapies

[Comment]
* Treatment of prostate cancer
* Therapeutic category: 4291
* ATC code: V10XX05
* Product: D12335<JP/US>

[Cross-references]
* CAS: 1703749-62-5
* PubChem: 497620748
